A KEGG ortholog group

## Reactions catalysed
2-Hydroxy-3-oxoadipate + CO2 <=> 2-Oxoglutarate + Glyoxylate (R00474)
2-Oxoglutarate + Thiamin diphosphate <=> 3-Carboxy-1-hydroxypropyl-ThPP + CO2 (R00621)
2-Oxoglutarate + Enzyme N6-(lipoyl)lysine <=> [Dihydrolipoyllysine-residue succinyltransferase] S-succinyldihydrolipoyllysine + CO2 (R01700)
Succinyl-CoA + Enzyme N6-(dihydrolipoyl)lysine <=> CoA + [Dihydrolipoyllysine-residue succinyltransferase] S-succinyldihydrolipoyllysine (R02570)
3-Carboxy-1-hydroxypropyl-ThPP + Enzyme N6-(lipoyl)lysine <=> [Dihydrolipoyllysine-residue succinyltransferase] S-succinyldihydrolipoyllysine + Thiamin diphosphate (R03316)
2-Oxoglutarate + CoA + NAD+ <=> Succinyl-CoA + CO2 + NADH + H+ (R08549)

## Pathways
Citrate cycle (TCA cycle) (map00020)
Glyoxylate and dicarboxylate metabolism (map00630)
Lipoic acid metabolism (map00785)
Metabolic pathways (map01100)
Biosynthesis of secondary metabolites (map01110)
Microbial metabolism in diverse environments (map01120)
Carbon metabolism (map01200)
2-Oxocarboxylic acid metabolism (map01210)

## Modules
Citrate cycle (TCA cycle, Krebs cycle) (M00009)
Citrate cycle, second carbon oxidation, 2-oxoglutarate => oxaloacetate (M00011)

## Functional classification
Enzymes > 1. Oxidoreductases > 1.2  Acting on the aldehyde or oxo group of donors > 1.2.4  With a disulfide as acceptor > 1.2.4.2  oxoglutarate dehydrogenase (succinyl-transferring)
Enzymes > 2. Transferases > 2.2  Transferring aldehyde or ketonic groups > 2.2.1  Transketolases and transaldolases > 2.2.1.5  2-hydroxy-3-oxoadipate synthase
Enzymes > 2. Transferases > 2.3  Acyltransferases > 2.3.1  Transferring groups other than aminoacyl groups > 2.3.1.61  dihydrolipoyllysine-residue succinyltransferase
Enzymes > 4. Lyases > 4.1  Carbon-carbon lyases > 4.1.1  Carboxy-lyases > 4.1.1.71  2-oxoglutarate decarboxylase

The ortholog described above: multifunctional 2-oxoglutarate metabolism enzyme
KEGG ortholog K01616
Symbol: kgd
EC: 2.2.1.5, 4.1.1.71, 1.2.4.2, 2.3.1.61

## Genes in model organisms
Mycobacterium tuberculosis H37Rv: Rv1248c

## Cross-references
COG: COG0567 COG0508
GO: 0050439 0008683 0004591 0004149

## References
de Carvalho LP et al. Activity-based metabolomic profiling of enzymatic function: identification of Rv1248c as a mycobacterial 2-hydroxy-3-oxoadipate synthase. Chem Biol 17:323-32 (2010) doi:10.1016/j.chembiol.2010.03.009
Wagner T et al. Functional plasticity and allosteric regulation of alpha-ketoglutarate decarboxylase in central mycobacterial metabolism. Chem Biol 18:1011-20 (2011) doi:10.1016/j.chembiol.2011.06.004
